Vulnibactin biosynthesis: steps and enzymes across species

Class: Siderophore biosynthesis. Curated in 1 organisms.

Members:
- Probable isochorismatase (EC 3.3.2.1), 1 protein: isochorismate + H2O = (2S,3S)-2,3-dihydroxy-2,3-dihydrobenzoate + pyruvate
